RHEA:44712: a 1,2-diacylglycerol + H2O = a 1-acylglycerol + a fatty acid + H(+)

Left side:
- a 1,2-diacylglycerol [1,2-diglyceride]: CHEBI:49172; formula C5H6O5R2, charge 0; SMILES [1*]C(=O)OCC(CO)OC([2*])=O
- H2O [water]: CHEBI:15377; formula H2O, charge 0; SMILES O
Right side:
- a 1-acylglycerol [1-monoglyceride]: CHEBI:35759; formula C4H7O4R, charge 0; SMILES *C(=O)OCC(O)CO
- a fatty acid [fatty acid anion]: CHEBI:28868; formula CO2R, charge -1; SMILES *C(=O)[O-]
- H(+) [hydron]: CHEBI:15378; formula H, charge 1; SMILES [H+]
Reaction SMILES (left to right): [1*]C(=O)OCC(CO)OC([2*])=O.[H]O[H]>>*C(=O)OCC(O)CO.*C(=O)[O-].[H+]
Status: approved, chemically balanced.
Gene Ontology function: GO:0120516 diacylglycerol lipase activity
Specific form of: a 1,2-diacylglycerol + H2O = a monoacylglycerol + a fatty acid + H(+) (RHEA:44444)
General form of 3 reaction(s):
- a 1,2-diacyl-sn-glycerol + H2O = a 1-acyl-sn-glycerol + a fatty acid + H(+) (RHEA:35663)
- 1,2-di-(9Z-octadecenoyl)-glycerol + H2O = 1-(9Z-octadecenoyl)-glycerol + (9Z)-octadecenoate + H(+) (RHEA:40967)
- a 2,3-diacyl-sn-glycerol + H2O = a 3-acyl-sn-glycerol + a fatty acid + H(+) (RHEA:44176)

Enzymes curated in Swiss-Prot (4 proteins, 4 organisms):
- Homo sapiens (Human): LIPA, Lysosomal acid lipase/cholesteryl ester hydrolase (P38571; physiological direction left-to-right; experimental; PMID:7204383)
- Macaca fascicularis (Crab-eating macaque) (Cynomolgus monkey): LIPA, Lysosomal acid lipase/cholesteryl ester hydrolase (Q4R4S5; physiological direction left-to-right; by similarity)
- Mus musculus (Mouse): Lipa, Lysosomal acid lipase/cholesteryl ester hydrolase (Q9Z0M5; physiological direction left-to-right; by similarity)
- Rattus norvegicus (Rat): Lipa, Lysosomal acid lipase/cholesteryl ester hydrolase (Q64194; physiological direction left-to-right; by similarity)

Literature: PMID:8509424
